Reaction: H(+) + 3-chlorophenol + O2 + NADPH = 3-chlorocatechol + NADP(+) + H2O
Mass and charge balanced.
Compounds:
- H(+) (MNXM1; mnx:PROTON), H, charge 1, SMILES [H+]
- 3-chlorophenol (MNXM6789; chebi:38855), C6H5ClO, charge 0, SMILES OC1=CC(Cl)=CC=C1
- O2 (MNXM735438; chebi:15379), O2, charge 0, SMILES O=O
- NADPH (MNXM738702; chebi:57783), C21H26N7O17P3, charge -4, SMILES NC(=O)C1=CN([C@@H]2O[C@H](COP(=O)([O-])OP(=O)([O-])OC[C@H]3O[C@@H](N4C=NC5=C4N=CN=C5N)[C@H](OP(=O)([O-])[O-])[C@@H]3O)[C@@H](O)[C@H]2O)C=CC1
- 3-chlorocatechol (MNXM2934; chebi:27715), C6H5ClO2, charge 0, SMILES OC1=C(O)C(Cl)=CC=C1
- NADP(+) (MNXM5; chebi:58349), C21H25N7O17P3, charge -3, SMILES NC(=O)C1=CC=C[N+]([C@@H]2O[C@H](COP(=O)([O-])OP(=O)([O-])OC[C@H]3O[C@@H](N4C=NC5=C4N=CN=C5N)[C@H](OP(=O)([O-])[O-])[C@@H]3O)[C@@H](O)[C@H]2O)=C1
- H2O (WATER; mnx:WATER), H2O, charge 0, SMILES [H]O[H]

The same reaction in each source database:
- MetaCyc: 3-chlorophenol + dioxygen + NADPH + H+ => 3-chlorocatechol + H2O + NADP+
- ModelSEED: NADPH + O2 + H+ + 3-Chlorophenol = H2O + NADP + 3-Chlorocatechol

Names: RXN-10128.c; phenol 2-monooxygenase (NADPH)
EC numbers: 1.14.13.-; 1.14.13.7 (phenol 2-monooxygenase (NADPH))
Source identifiers: MetaCyc RXN-10128, ModelSEED rxn20874
MetaNetX MNXR116341
